LPS Biosynthesis in Helicobacter pylori 26695
Subsystem of iIT341, a genome-scale metabolic model of Helicobacter pylori 26695. It holds 14 reactions and 13 genes.

- D-Ribulose 5-phosphate <-> D-Arabinose 5-phosphate in the cytosol. Arabinose-5-phosphate isomerase (EC 5.3.1.13), no gene assigned. Rhea 23105, 23107; KEGG R01530; MetaNetX MNXR95132.
- ATP + D-Galactose -> ADP + Alpha-D-Galactose 1-phosphate + H+ in the cytosol. Galactokinase (EC 2.7.1.6), no gene assigned. Rhea 13556, 13554; KEGG R01092; MetaNetX MNXR99985.
- Alpha-D-Galactose 1-phosphate + H+ + UTP -> Diphosphate + UDPgalactose in the cytosol. Galactose 1 phosphate uridylyltransferase (EC 2.7.7.10, 2.7.7.64), no gene assigned. Rhea 14211, 14210; KEGG R00502; MetaNetX MNXR100014.
- ADP-D-glycero-D-manno-heptose + Core lps hp + 3 GDP-L-fucose + 2 UDP-N-acetyl-D-glucosamine + UDPglucose + 2 UDPgalactose -> ADP + 3 GDP + Lipopolysacharide Hp specific + 5 UDP in the cytosol. LPSSYN HP, encoded by ((HP1416 or HP0208 or HP0159) and HP0279) or (HP0826 and (HP0094 or HP0093)). MetaNetX MNXR143199.
- UDPglucose <-> UDPgalactose in the cytosol. UDPglucose 4-epimerase (EC 5.1.3.2), encoded by HP0360. Rhea 22170, 22168; KEGG R00291; MetaNetX MNXR143428.
- ADP-L-glycero-D-manno-heptose-7-phosphate + ADP-D-glycero-D-manno-heptose + ADP-L-glycero-D-manno-heptose + KDO-lipid IV(A) HP + 2 UDPglucose + UDPgalactose -> 3 ADP + Core lps hp + 3 UDP in the cytosol. RFA HP, encoded by HP0279. MetaNetX MNXR143356.
- (R)-3-Hydroxyoctadecanoyl-[acyl-carrier protein] + UDP-glucosamine -> Acyl carrier protein + UDP-2-hydroxyoctadecanoyl-D-glucosamine in the cytosol. U2GAAT, no gene assigned. MetaNetX MNXR105010.
- R-3-hydroxypalmitoyl-[acyl-carrier protein] + UDP-N-acetyl-D-glucosamine <-> Acyl carrier protein + UDP-3-O-(3-hydroxypalmetoyl)-N-acetylglucosamine in the cytosol. UAGAAT HP, encoded by HP1375. MetaNetX MNXR105030.
- H2O + UDP-3-O-(3-hydroxypalmetoyl)-N-acetylglucosamine -> Acetate + UDP-3-O(3-hydroxypalmetoyl)-D-glucosamine in the cytosol. UHGADA HP, encoded by lpxC. MetaNetX MNXR105112.
- (R)-3-Hydroxyoctadecanoyl-[acyl-carrier protein] + UDP-3-O(3-hydroxypalmetoyl)-D-glucosamine -> Acyl carrier protein + H+ + UDP-2(3-hydroxyoctadecanoyl)-3(3-hydroxypalmetoyl)glucosamine in the cytosol. U23GAAT HP, encoded by lpxD. MetaNetX MNXR105009.
- H2O + UDP-2(3-hydroxyoctadecanoyl)-3(3-hydroxypalmetoyl)glucosamine -> 2 H+ + LipidX HP + UMP in the cytosol. USHD HP, no gene assigned. MetaNetX MNXR105172.
- LipidX HP + U2ga HP -> 2 H+ + LipidA HP + UDP in the cytosol. LPADSS HP, encoded by lpxB. MetaNetX MNXR101121.
- CMP-3-deoxy-D-manno-octulosonate + LipidA HP -> CMP + H+ + KDO-lipid IV(A) HP in the cytosol. MOAT HP, encoded by HP0957. MetaNetX MNXR101688.
- Octadecanoyl-ACP (n-C18:0ACP) + UDP-2-hydroxyoctadecanoyl-D-glucosamine -> Acyl carrier protein + U2ga HP in the cytosol. U2GAAT2, no gene assigned. MetaNetX MNXR105011.

Genes: HP1416, HP0208, HP0159, HP0279, HP0826, HP0094, HP0093, HP0957, lpxB, lpxD, HP1375, HP0360, lpxC